Organism: Homo sapiens
Source: miRTarBase
Content: experimentally tested microRNA to target interactions; genes are those of the organism named

Weak evidence from HITS-CLIP, PMID 19536157 (2):
P2RY6, ARK2C

Weak evidence from HITS-CLIP, PMID 23313552 (3):
CYBRD1 PLAGL2 ACACA

Weak evidence from HITS-CLIP, PMID 23824327 (4):
- ITPRIPL1 (ITPRIP like 1)
- SPANXN1 (SPANX family member N1)
- SPANXN5 (SPANX family member N5)
- TRPC4AP (transient receptor potential cation channel subfamily C member 4 associated protein)

Weak evidence from PAR-CLIP, PMID 20371350 (3):
OPHN1, DNAAF2, SMG1

Weak evidence from PAR-CLIP, PMID 21572407 (1):
- RHEBP1 (RHEB pseudogene 1)

Weak evidence from PAR-CLIP, PMID 22012620 (2):
ESYT2, FKBP5

Weak evidence from PAR-CLIP, PMID 23446348 (2):
- SRRT (serrate, RNA effector molecule)
- KCTD15 (potassium channel tetramerization domain containing 15)

Weak evidence from PAR-CLIP, PMID 23592263 (10):
- CHAC1 (ChaC glutathione specific gamma-glutamylcyclotransferase 1)
- H6PD (hexose-6-phosphate dehydrogenase/glucose 1-dehydrogenase)
- LHFPL3 (LHFPL tetraspan subfamily member 3)
- MICAL2 (microtubule associated monooxygenase, calponin and LIM domain containing 2)
- RPL22 (ribosomal protein L22)
- SACK1G (scaffolding CK1 anchoring protein G)
- SCD (stearoyl-CoA desaturase)
- SLC38A2 (solute carrier family 38 member 2)
- TDRKH (tudor and KH domain containing)
- WASL (WASP like actin nucleation promoting factor)

Weak evidence from PAR-CLIP, PMID 24398324 (1):
- GNG5 (G protein subunit gamma 5)

Weak evidence from PAR-CLIP, PMID 26701625 (4):
- CBX6 (chromobox 6)
- LMNB2 (lamin B2)
- E2F6 (E2F transcription factor 6)
- FBRS (fibrosin)

Weak evidence from PAR-CLIP, PMID 27292025 (4):
UNK, COTL1, CAB39, CBARP

microRNA: hsa-miR-4740-5p
